Folate Metabolism in an organism that the file does not name
Subsystem of Published model iAN840m, a genome-scale metabolic model of an organism that the file does not name. It holds 6 reactions and 6 genes.
The model file names no subsystems; reactions are grouped by the subsystem or pathway that their identifiers have in BiGG, VMH, KEGG or MetaCyc, so a group may be only a fragment of its pathway.

1. dihydroneopterin_aldolase
   Dihydroneopterin_C9H13N5O4 => 6 hydroxymethyl dihydropterin + Glycolaldehyde_C2H4O2  (cytosol)
   Genes: folB

2. formyltetrahydrofolate_deformylase, EC 3.5.1.10
   10 Formyltetrahydrofolate + H2O_H2O => Formate_CH1O2 + H_H + 5 6 7 8 Tetrahydrofolate  (cytosol)
   Genes: purU

3. methylenetetrahydrofolate dehydrogenase (NADP), EC 1.5.1.5
   5 10 Methylenetetrahydrofolate + NADP+ <=> H_H + 5 10 Methenyltetrahydrofolate + Nicotinamide adenine dinucleotide phosphate reduced  (cytosol)
   Genes: folD

4. 5,10 methylenetetrahydrofolate reductase (NADH), EC 1.5.1.20
   H_H + 5 10 Methylenetetrahydrofolate + Nicotinamide adenine dinucleotide reduced => 5 Methyltetrahydrofolate + NAD+  (cytosol)
   Genes: metF or metF2

5. methenyltetrahydrofolate_cyclohydrolase, EC 1.5.1.15, 3.5.4.9
   H2O_H2O + 5 10 Methenyltetrahydrofolate <=> 10 Formyltetrahydrofolate  (cytosol)
   Genes: folD

6. Glycine Cleavage System, EC 1.4.4.2, 1.8.1.4, 2.1.2.10
   Glycine_C2H5NO2 + NAD+ + 5 6 7 8 Tetrahydrofolate => CO2_CO2 + 5 10 Methylenetetrahydrofolate + Nicotinamide adenine dinucleotide reduced + Ammonium_H4N  (cytosol)
   Genes: gcvT

Genes: folB, purU, gcvT, folD, metF, metF2